Organism: Homo sapiens
Category: Metabolite Pathway / Drug Action

Summary:
Valdecoxib, a selective prostaglandin G/H synthase 2 (better known as cyclooxygenase-2 or COX-2) inhibitor, is classified as a nonsteroidal anti-inflammatory drug (NSAID). Valdecoxib was used for its anti-inflammatory, analgesic, and antipyretic effects in the management of osteoarthritis and for the treatment of dysmenorrhea or acute pain. Unlike celecoxib, valdecoxib lacks a sulfonamide chain and does not require CYP450 enzymes for metabolism. Both COX-1 and COX-2 catalyze the conversion of arachidonic acid to prostaglandin G2 (PGG2) and PGG2 to prostaglandin H2 (PGH2). PGH2 is the precursor of a number of prostaglandins, including prostaglandin E2 (PGE2), prostaglandin I2 (PGI2) and thomboxane A2 (TxA2). Valdecoxib selectively inhibits the cyclooxygenase-2 (COX-2) enzyme, a key enzyme in the production of PGE2. PGE2 is a potent mediator of pain, inflammation and fever. The first part of this figure depicts the anti-inflammatory, analgesic and antipyretic pathway of valdecoxib. The latter portion of this figure depicts valdecoxib’s potential involvement in platelet aggregation. Prostaglandin synthesis varies across different tissue types. Platelets, anuclear cells derived from fragmentation from megakaryocytes, contain COX-1, but not COX-2. COX-1 activity in platelets is required for thromboxane A2 (TxA2)-mediated platelet aggregation. Platelet activation and coagulation do not normally occur in intact blood vessels. After blood vessel injury, platelets adhere to the subendothelial collagen at the site of injury. Activation of collagen receptors initiates phospholipase C (PLC)-mediated signaling cascades resulting in the release of intracellular calcium from the dense tubula system. The increase in intracellular calcium activates kinases required for morphological change, transition to procoagulant surface, secretion of granular contents, activation of glycoproteins, and the activation of phospholipase A2 (PLA2). Activation of PLA2 results in the liberation of arachidonic acid, a precursor to prostaglandin synthesis, from membrane phospholipids. The accumulation of TxA2, ADP and thrombin mediates further platelet recruitment and signal amplification. TxA2 and ADP stimulate their respective G-protein coupled receptors, thomboxane A2 receptor and P2Y purinoreceptor 12, and inhibit the production of cAMP via adenylate cyclase inhibition. This counteracts the adenylate cyclase stimulatory effects of the platelet aggregation inhibitor, PGI2, produced by neighbouring endothelial cells. Platelet adhesion, cytoskeletal remodeling, granular secretion and signal amplification are independent processes that lead to the activation of the fibrinogen receptor. Fibrinogen receptor activation exposes fibrinogen binding sites and allows platelet cross-linking and aggregation to occur. Neighbouring endothelial cells found in blood vessels express both COX-1 and COX-2. COX-2 in endothelial cells mediates the synthesis of PGI2, an effective platelet aggregation inhibitor and vasodilator, while COX-1 mediates vasoconstriction and stimulates platelet aggregation. PGI2 produced by endothelial cells encounters platelets in the blood stream and binds to the G-protein coupled prostacyclin receptor. This causes G-protein mediated activation of adenylate cyclase, which catalyzes the conversion of adenosine triphosphate (ATP) to cyclic AMP (cAMP). Four cAMP molecules then bind to the regulatory subunits of the inactive cAMP-dependent protein kinase holoenzyme causing dissociation of the regulatory subunits and leaving two active catalytic subunit monomers. The active subunits of cAMP-dependent protein kinase catalyze the phosphorylation of a number of proteins. Phosphorylation of inositol 1,4,5-trisphosphate receptor type 1 on the endoplasmic reticulum (ER) inhibits the release of calcium from the ER. This in turn inhibits the calcium-dependent events, including PLA2 activation, involved in platelet activation and aggregation. Inhibition of PLA2 decreases intracellular TxA2 and inhibits the platelet aggregation pathway. cAMP-dependent kinase also phosphorylates the actin-associated protein, vasodilator-stimulated phosphoprotein. Phosphorylation inhibits protein activity, which includes cytoskeleton reorganization and platelet activation. Valdexocib preferentially inhibits COX-2 with little activity against COX-1. COX-2 inhibition in endothelial cells decreases the production of PGI2 and the ability of these cells to inhibit platelet aggregation and stimulate vasodilation. These effects are thought to be responsible for the rare, but severe, adverse cardiovascular effects observed with rofecoxib, a COX-2 inhibitor which was subsequently been withdrawn from the market. Valdexocib was withdrawn from the Canadian, U.S. and E.U. markets in 2005 due to concerns of possible increased risk of heart attack and stroke.

Reactions:
1. PC(14:0/20:4(5Z,8Z,11Z,14Z)) + Water <=> LysoPC(14:0/0:0) + Arachidonic acid; catalyst: Cytosolic phospholipase A2 beta (PLA2G4B); EC 3.1.1.4; in Cytoplasm
2. Arachidonic acid + Oxygen + NADPH => Water + NADP + 20-Hydroxyeicosatetraenoic acid; catalyst: Leukotriene-B(4) omega-hydroxylase 2 (CYP4F3); in Endoplasmic Reticulum
3. Oxygen + Arachidonic acid => 12(S)-HPETE; catalyst: Arachidonate 12-lipoxygenase, 12S-type (ALOX12); in Cytoplasm
4. 12(S)-HPETE => 12(S)-HETE; spontaneous; in Endoplasmic Reticulum
5. 12(S)-HPETE => 12-KETE; spontaneous; in Endoplasmic Reticulum
6. Oxygen + Arachidonic acid => 15(S)-HPETE; catalyst: Arachidonate 15-lipoxygenase (ALOX15); in Cytoplasm
7. 15(S)-HPETE => 5,6-Epoxytetraene; spontaneous; in Endoplasmic Reticulum
8. 5,6-Epoxytetraene => Leukotriene A4; spontaneous; in Endoplasmic Reticulum
9. Water + Leukotriene A4 => Leukotriene B4; catalyst: Leukotriene A-4 hydrolase (LTA4H); EC 3.3.2.6; in Cytoplasm
10. Oxygen + NADPH + Leukotriene B4 => Water + 20-Hydroxy-leukotriene B4 + NADP; catalyst: Leukotriene-B(4) omega-hydroxylase 1 (CYP4F2); in Endoplasmic Reticulum Membrane
11. 20-Hydroxy-leukotriene B4 => 20-Carboxy-leukotriene B4; spontaneous; in Endoplasmic Reticulum
12. Leukotriene B4 => 12-Keto-leukotriene B4; spontaneous; in Endoplasmic Reticulum Membrane
13. Leukotriene A4 + Glutathione => Leukotriene C4; catalyst: Leukotriene C4 synthase (LTC4S); EC 4.4.1.20; in Endoplasmic Reticulum Membrane
14. Water + Leukotriene C4 => Leukotriene D4 + L-Glutamic acid; catalyst: Gamma-glutamyltranspeptidase 1 (GGT1); in Cytoplasm
15. 15(S)-HPETE + 2 Glutathione => Water + Oxidized glutathione + 15(S)-HETE; catalyst: Glutathione peroxidase 1 (GPX1); EC 1.11.1.9; in Cytoplasm
16. 15(S)-HPETE + Oxygen => Water + 15H-11,12-EETA; catalyst: Cytochrome P450 2C8 (CYP2C8); EC 1.14.14.1; in Endoplasmic Reticulum Membrane
17. Oxygen + 15H-11,12-EETA => Water + 11,12,15-THETA; catalyst: Cytochrome P450 2C8 (CYP2C8); EC 1.14.14.1; in Endoplasmic Reticulum Membrane
18. 15(S)-HPETE + Oxygen => Water + 11H-14,15-EETA; catalyst: Cytochrome P450 2C8 (CYP2C8); EC 1.14.14.1; in Endoplasmic Reticulum Membrane
19. Oxygen + 11H-14,15-EETA => Water + 11,14,15-THETA; catalyst: Cytochrome P450 2C8 (CYP2C8); EC 1.14.14.1; in Endoplasmic Reticulum Membrane
20. Oxygen + Arachidonic acid => 8(S)-HPETE; catalyst: Arachidonate 15-lipoxygenase B (ALOX15B); in Cytoplasm
21. 8(S)-HPETE => 8-HETE; spontaneous; in Endoplasmic Reticulum
22. Arachidonic acid + Oxygen => Water + 20-Hydroxyeicosatetraenoic acid; catalyst: Cytochrome P450 4F8 (CYP4F8) in Endoplasmic Reticulum, Cytochrome P450 2U1 (CYP2U1), Cytochrome P450 4A11 (CYP4A11); EC 1.14.15.3; in Endoplasmic Reticulum Membrane
23. Arachidonic acid => 8-Isoprostane; spontaneous; in Endoplasmic Reticulum
24. 8-Isoprostane => 2,3-Dinor-8iso prostaglandin F1α; spontaneous; in Endoplasmic Reticulum
25. 8-Isoprostane => 2,3-Dinor-8iso prostaglandin F2α; spontaneous; in Endoplasmic Reticulum
26. Oxygen + Arachidonic acid => Water + 5,6-Epoxy-8,11,14-eicosatrienoic acid; catalyst: Cytochrome P450 2B6 (CYP2B6); EC 1.14.13.-; in Endoplasmic Reticulum Membrane
27. Water + 5,6-Epoxy-8,11,14-eicosatrienoic acid => 5,6-DHET; catalyst: Epoxide hydratase 2 (EPHX2); in Cytoplasm
28. Oxygen + Arachidonic acid => Water + 8,9-Epoxyeicosatrienoic acid; catalyst: Cytochrome P450 2B6 (CYP2B6); EC 1.14.13.-; in Endoplasmic Reticulum Membrane
29. Water + 8,9-Epoxyeicosatrienoic acid => 8,9-DiHETrE; catalyst: Epoxide hydratase 2 (EPHX2); in Cytoplasm
30. Oxygen + Arachidonic acid => Water + 5-HPETE; catalyst: Arachidonate 5-lipoxygenase (ALOX5); EC 1.13.11.34; in Cytoplasm
31. 5-HPETE + 2 Glutathione => 5-HETE + Water + Oxidized glutathione; catalyst: Glutathione peroxidase 1 (GPX1); EC 1.11.1.9; in Cytoplasm
32. 5-HETE => 5-KETE; spontaneous; in Endoplasmic Reticulum
33. Oxygen + 5-HPETE => Water + Leukotriene A4; catalyst: Arachidonate 5-lipoxygenase (ALOX5); EC 1.13.11.34; in Cytoplasm
34. Oxygen + Arachidonic acid => 19(S)-HETE + Water; catalyst: Cytochrome P450 2U1 (CYP2U1), Cytochrome P450 2J2 (CYP2J2), Cytochrome P450 2E1 (CYP2E1); in Endoplasmic Reticulum Membrane
35. Oxygen + Arachidonic acid => 12(R)-HPETE; catalyst: Arachidonate 12-lipoxygenase, 12R-type (ALOX12B); EC 1.13.11.-; in Endoplasmic Reticulum Membrane
36. 12(R)-HPETE => 12(R)-HETE; spontaneous; in Endoplasmic Reticulum
37. Oxygen + Arachidonic acid => Water + 11,12-Epoxyeicosatrienoic acid; catalyst: Cytochrome P450 2B6 (CYP2B6); EC 1.14.13.-; in Endoplasmic Reticulum Membrane
38. 11,12-Epoxyeicosatrienoic acid + Water => 11,12-DiHETrE; catalyst: Epoxide hydratase 2 (EPHX2); in Cytoplasm
39. Oxygen + Arachidonic acid => Water + 16(R)-HETE; catalyst: Cytochrome P450 2C8 (CYP2C8); EC 1.14.14.1; in Endoplasmic Reticulum Membrane
40. Oxygen + Arachidonic acid => Water + 14,15-Epoxy-5,8,11-eicosatrienoic acid; catalyst: Cytochrome P450 2B6 (CYP2B6); EC 1.14.13.-; in Endoplasmic Reticulum Membrane
41. 14,15-Epoxy-5,8,11-eicosatrienoic acid + Water => 14,15-DiHETrE; catalyst: Epoxide hydratase 2 (EPHX2); in Cytoplasm
42. 2 Oxygen + Arachidonic acid => Prostaglandin G2; catalyst: Prostaglandin G/H synthase 2 (PTGS2), Prostaglandin G/H synthase 1 (PTGS1); EC 1.14.99.1; in Endoplasmic Reticulum Membrane
43. Prostaglandin G2 => Water + Prostaglandin H2; catalyst: Prostaglandin G/H synthase 2 (PTGS2), Prostaglandin G/H synthase 1 (PTGS1); EC 1.14.99.1; in Endoplasmic Reticulum Membrane
44. Prostaglandin H2 => Thromboxane A2; catalyst: Thromboxane-A synthase (TBXAS1); EC 5.3.99.5; in Endoplasmic Reticulum Membrane
45. Thromboxane A2 => Thromboxane B2; spontaneous; in Endoplasmic Reticulum
46. Thromboxane B2 => 11-Dehydro-thromboxane B2; spontaneous; in Endoplasmic Reticulum
47. Prostaglandin H2 => Prostaglandin I2; catalyst: Prostacyclin synthase (PTGIS); EC 5.3.99.4; in Endoplasmic Reticulum Membrane
48. Prostaglandin I2 => 6-Keto-prostaglandin F1a; spontaneous; in Endoplasmic Reticulum
49. 6-Keto-prostaglandin F1a => 6-Ketoprostaglandin E1; spontaneous; in Endoplasmic Reticulum
50. Prostaglandin H2 => Prostaglandin E2; catalyst: Prostaglandin E synthase (PTGES); EC 5.3.99.3; in Endoplasmic Reticulum Membrane
51. Prostaglandin E2 + NADPH => Prostaglandin F2a + NADP; catalyst: Carbonyl reductase [NADPH] 1 (CBR1); in Cytoplasm
52. Prostaglandin E2 => Prostaglandin A2; spontaneous; in Endoplasmic Reticulum
53. Prostaglandin A2 => Prostaglandin-c2; spontaneous; in Endoplasmic Reticulum
54. Prostaglandin-c2 => Prostaglandin B2; spontaneous; in Endoplasmic Reticulum
55. Prostaglandin H2 => Prostaglandin D2; catalyst: Prostaglandin-H2 D-isomerase (PTGDS); EC 5.3.99.2; in Cytoplasm
56. Prostaglandin D2 => Prostaglandin J2; spontaneous; in Endoplasmic Reticulum
57. Prostaglandin J2 => δ-12-Prostaglandin J2; spontaneous; in Endoplasmic Reticulum
58. δ-12-Prostaglandin J2 => 15-Deoxy-d-12,14-PGJ2; spontaneous; in Endoplasmic Reticulum
59. Prostaglandin D2 + NADPH => 11-Epi-PGF2a + NADP; catalyst: Aldo-keto reductase family 1 member C3 (AKR1C3); in Cytoplasm
60. Prostaglandin H2 => Prostaglandin F2a; catalyst: Prostamide/prostaglandin F synthase (PRXL2B); EC 1.11.1.20; in Cytoplasm

Regulation:
Inhibition (-): Prostaglandin G/H synthase 2 (PTGS2) [Endoplasmic Reticulum]; Valdecoxib inhbition of Prostaglandin G/H synthase 2; Valdecoxib [Endoplasmic Reticulum]

Linked pathways:
Valdecoxib inhbition of Prostaglandin G/H synthase 2

Proteins:
Cytochrome P450 4A11 (CYP4A11, Q02928); Aldo-keto reductase family 1 member C3 (AKR1C3, P42330); Leukotriene C4 synthase (LTC4S, Q16873); Glutathione peroxidase 1 (GPX1, P07203); Cytochrome P450 2U1 (CYP2U1, Q7Z449); Cytochrome P450 2E1 (CYP2E1, P05181); Cytochrome P450 2B6 (CYP2B6, P20813); Cytochrome P450 4F8 (CYP4F8, P98187); Cytochrome P450 2J2 (CYP2J2, P51589); Cytochrome P450 2C8 (CYP2C8, P10632); Prostaglandin-H2 D-isomerase (PTGDS, P41222); Thromboxane-A synthase (TBXAS1, P24557); Prostaglandin E synthase (PTGES, O14684); Carbonyl reductase [NADPH] 1 (CBR1, P16152); Cytosolic phospholipase A2 beta (PLA2G4B, P0C869); Prostacyclin synthase (PTGIS, Q16647); Bifunctional epoxide hydrolase 2 (EPHX2, P34913); Gamma-glutamyltranspeptidase 1 (GGT1, P19440); Leukotriene-B(4) omega-hydroxylase 2 (CYP4F3, Q08477); Leukotriene-B(4) omega-hydroxylase 1 (CYP4F2, P78329); Leukotriene A-4 hydrolase (LTA4H, P09960); Prostamide/prostaglandin F synthase (PRXL2B, Q8TBF2); Arachidonate 15-lipoxygenase (ALOX15, P16050); Arachidonate 12-lipoxygenase, 12S-type (ALOX12, P18054); Arachidonate 15-lipoxygenase B (ALOX15B, O15296); Prostaglandin G/H synthase 1 (PTGS1, P23219); Prostaglandin G/H synthase 2 (PTGS2, P35354); Arachidonate 5-lipoxygenase (ALOX5, P09917); Arachidonate 12-lipoxygenase, 12R-type (ALOX12B, O75342)

Metabolites:
11,12,15-THETA; 11,12-DiHETrE; 11,12-Epoxyeicosatrienoic acid; 11,14,15-THETA; 11-Dehydro-thromboxane B2; 11-Epi-PGF2a; 11H-14,15-EETA; 12(R)-HETE; 12(R)-HPETE; 12(S)-HETE; 12(S)-HPETE; 12-KETE; 12-Keto-leukotriene B4; 14,15-DiHETrE; 14,15-Epoxy-5,8,11-eicosatrienoic acid; 15(S)-HETE; 15(S)-HPETE; 15-Deoxy-d-12,14-PGJ2; 15H-11,12-EETA; 16(R)-HETE; 19(S)-HETE; 2,3-Dinor-8iso prostaglandin F1α; 2,3-Dinor-8iso prostaglandin F2α; 20-Carboxy-leukotriene B4; 20-Hydroxy-leukotriene B4; 20-Hydroxyeicosatetraenoic acid; 5,6-DHET; 5,6-Epoxy-8,11,14-eicosatrienoic acid; 5,6-Epoxytetraene; 5-HETE; 5-HPETE; 5-KETE; 6-Keto-prostaglandin F1a; 6-Ketoprostaglandin E1; 8(S)-HPETE; 8,9-DiHETrE; 8,9-Epoxyeicosatrienoic acid; 8-HETE; 8-Isoprostane; Arachidonic acid; Glutathione; L-Glutamic acid; Leukotriene A4; Leukotriene B4; Leukotriene C4; Leukotriene D4; LysoPC(14:0/0:0); NADP; NADPH; Oxidized glutathione; Oxygen; PC(14:0/20:4(5Z,8Z,11Z,14Z)); Prostaglandin A2; Prostaglandin B2; Prostaglandin D2; Prostaglandin E2; Prostaglandin F2a; Prostaglandin G2; Prostaglandin H2; Prostaglandin I2; Prostaglandin J2; Prostaglandin-c2; Thromboxane A2; Thromboxane B2; Valdecoxib; Water; δ-12-Prostaglandin J2

References:
PMID 8181472, PMID 8473346, PMID 1380156, PMID 10492403, PMID 10860554

Pathway: Valdecoxib Action Pathway (SMP0000116, PW000277)